chitobiose degradation

Organism: Escherichia coli K-12 MG1655
Source: EcoCyc 27.1

Identifier: PWY0-1309
Pathway class: Carbohydrates Degradation
Linked pathways: N-acetyl-D-glucosamine -> N-acetyl-D-glucosamine + ATP => N-acetyl-D-glucosamine-6-phosphate + H+ + ADP; D-glucosamine-6-phosphate -> N-acetylglucosamine degradation I; N,N'-diacetylchitobiose 6'-phosphate -> an [HPr protein]-Nπ-phospho-L-histidine [in] + N,N'-diacetylchitobiose [out] => N,N'-diacetylchitobiose 6'-phosphate [in] + an [HPr]-L-histidine [in]; N-acetyl-D-glucosamine-6-phosphate -> N-acetylglucosamine degradation I
Evidence: experimental
References: PMID 9405618, 22797760, 33794535

Summary:
The β-glucoside N,N'-diacetylchitobiose is the major breakdown product of chitin, the second most abundant biopolymer after cellulose. E. coli is capable of using N,N'-diacetylchitobiose as the sole source of carbon [PMID 9405618]. 

Chitobiose is imported and concurrently phosphorylated to N,N'-diacetylchitobiose 6'-phosphate (GlcNAc6P-GlcNAc) by the chitobiose PTS transporter. Recent evidence suggests that this is followed by deacetylation of the phosphorylated N-acetylglucosamine moiety at the nonreducing end of GlcNAc6P-GlcNAc by chitooligosaccharide monodeacetylase ChbG. 6-phospho-β-D-glucosaminyl-(1->4)-N-acetyl-D-glucosamine (GlcN6P-GlcNAc) is subsequently hydrolyzed by the glycosyl hydrolase monoacetylchitobiose-6-phosphate hydrolase to D-glucosamine-6-phosphate (GlcN6P) and N-acetyl-β-D-glucosamine (GlcNAc) [PMID 33794535]. GlcN6P enters the N-acetylglucosamine degradation I pathway for conversion to β-D-fructofuranose 6-phosphate, which enters glycolysis. GlcNAc can be phosphorylated by N-acetyl-D-glucosamine kinase to N-acetyl-D-glucosamine-6-phosphate, which can also enter the N-acetylglucosamine degradation pathway.

Reactions in order:
1. N,N'-diacetylchitobiose 6'-phosphate + H2O => 6-phospho-β-D-glucosaminyl-(1->4)-N-acetyl-D-glucosamine + acetate (EC 3.5.1; RXN0-7391)
   enzyme: N,N'-diacetylchitobiose 6'-phosphate monodeacetylase, encoded by chbG (b1733); evidence: experimental, PMID 33794535, 22797760. Note: The monodeacetylase activity of ChiG using the unphosphorylated substrate N,N'-diacetylchitobiose was shown in vitro. The in vivo substrate is expected to be N,N'-diacetylchitobiose 6'-phosphate, the product of the chitobiose PTS permease [PMID 22797760].
2. 6-phospho-β-D-glucosaminyl-(1->4)-N-acetyl-D-glucosamine + H2O => D-glucosamine-6-phosphate + N-acetyl-D-glucosamine (RXN0-7392)
   enzyme: monoacetylchitobiose-6-phosphate hydrolase, encoded by chbF (b1734); cofactors: Mn2+, NAD+; evidence: experimental, PMID 33794535

Genes (2): chbG, chbF
